MNXR112212: (2E,6E)-farnesyl-diphosphate lyase [(3E,6E)-alpha-farnesene-forming]

Reaction: diphosphate (MNXM11) + (3E,6E)-alpha-farnesene (MNXM1368127) = (2E,6E)-farnesyl diphosphate (MNXM1363833)
Mass and charge balanced.
Compounds:
- diphosphate (MNXM11; chebi:33019), HO7P2, charge -3, SMILES [H]OP(=O)([O-])OP(=O)([O-])[O-]
- (3E,6E)-alpha-farnesene (MNXM1368127; chebi:10280), C15H24, charge 0, SMILES C=C/C(C)=C/C/C=C(\C)CCC=C(C)C
- (2E,6E)-farnesyl diphosphate (MNXM1363833; chebi:175763), C15H25O7P2, charge -3, SMILES CC(C)=CCC/C(C)=C/CC/C(C)=C/COP(=O)([O-])OP(=O)([O-])[O-]
EC numbers: 4.2.3.46 (alpha-farnesene synthase)

The same reaction in each source database:
- KEGG R08696 ((2E,6E)-farnesyl-diphosphate lyase [(3E,6E)-alpha-farnesene-forming]; trans,trans-farnesyl-diphosphate diphosphate-lyase (alpha-farnesene-forming)): trans,trans-Farnesyl diphosphate <=> C09665 + Diphosphate
- MetaCyc RXN-8574: (2E,6E)-farnesyl diphosphate => (E,E)-alpha-farnesene + diphosphate
- Rhea 27421: (2E,6E)-farnesyl diphosphate = (3E,6E)-alpha-farnesene + diphosphate
- ModelSEED rxn14294 ((2E,6E)-farnesyl-diphosphate lyase [(3E,6E)-alpha-farnesene-forming]; (2E,6E)-farnesyl-diphosphate diphosphate-lyase(alpha-farnesene-forming); (E,E)-alpha-farnesene synthase; AFS1; MdAFS1; R08696; alpha-farnesene synthase; trans,trans-farnesyl-diphosphate diphosphate-lyase (alpha-farnesene-forming); trans,trans-farnesyl-diphosphate diphosphate-lyase(alpha-farnesene-forming)): Farnesyldiphosphate = PPi + H+ + alpha-Farnesene
- ModelSEED rxn28404 (alpha-farnesene synthase; (2E,6E)-farnesyl-diphosphate diphosphate-lyase(alpha-farnesene-forming); (2E,6E)-farnesyl-diphosphate lyase [(3E,6E)-alpha-farnesene-forming]; (E,E)-alpha-farnesene synthase; AFS1; MdAFS1; RXN-8574.d; trans,trans-farnesyl-diphosphate diphosphate-lyase (alpha-farnesene-forming); trans,trans-farnesyl-diphosphate diphosphate-lyase(alpha-farnesene-forming)): Farnesyldiphosphate = PPi + H+ + alpha-Farnesene
